MNXR202761: reaction in the MetaNetX namespace

Reaction: 2-Dehydro-D-glucose (MNXM1104378) + L-leucine (MNXM1106761) = (2S)-4-methyl-2-[(E)-{[(2R,3S,4R,5R)-2,3,4,5-tetrahydroxyoxan-2-yl]methylidene}amino]pentanoate (MNXM1409470) + H(+) (MNXM1) + H2O (WATER)
Mass and charge balanced.
Compounds:
- 2-Dehydro-D-glucose (MNXM1104378; keggC:C02779), C6H10O6, charge 0, SMILES O=C1[C@H](O)O[C@H](CO)[C@@H](O)[C@@H]1O
- L-leucine (MNXM1106761; chebi:57427), C6H13NO2, charge 0, SMILES CC(C)C[C@H]([NH3+])C(=O)[O-]
- (2S)-4-methyl-2-[(E)-{[(2R,3S,4R,5R)-2,3,4,5-tetrahydroxyoxan-2-yl]methylidene}amino]pentanoate (MNXM1409470; chebi:228156), C12H20NO7, charge -1, SMILES CC(C)C[C@H](/N=C/[C@@]1(O)OC[C@@H](O)[C@@H](O)[C@@H]1O)C(=O)[O-]
- H(+) (MNXM1; mnx:PROTON), H, charge 1, SMILES [H+]
- H2O (WATER; mnx:WATER), H2O, charge 0, SMILES [H]O[H]

The same reaction in each source database:
- Rhea 77875: (2S)-4-methyl-2-[(E)-{[(2R,3S,4R,5R)-2,3,4,5-tetrahydroxyoxan-2-yl]methylidene}amino]pentanoate + H2O + H(+) = 2-dehydro-D-glucose + L-leucine
